RHEA:75207: Ag(+)(out) = Ag(+)(in)

Left side:
- Ag(+) [silver(1+)] (outside): CHEBI:49468; formula Ag, charge 1; SMILES [Ag+]
Right side:
- Ag(+) [silver(1+)] (inside): CHEBI:49468; formula Ag, charge 1; SMILES [Ag+]
Reaction SMILES (left to right): [Ag+]>>[Ag+]
Status: approved, transport across a membrane, chemically balanced.

Enzymes curated in Swiss-Prot (5 proteins, 5 organisms):
- Homo sapiens (Human): SLC31A1, High affinity copper uptake protein 1 (O15431; experimental; PMID:20569931)
- Mus musculus (Mouse): Slc31a1, High affinity copper uptake protein 1 (Q8K211; experimental; PMID:20569931)
- Pongo abelii (Sumatran orangutan) (Pongo pygmaeus abelii): SLC31A1, High affinity copper uptake protein 1 (Q5RAS6; by similarity)
- Rattus norvegicus (Rat): Slc31a1, High affinity copper uptake protein 1 (Q9JK41; by similarity)
- Sus scrofa (Pig): SLC31A1, High affinity copper uptake protein 1 (Q8WNR0; by similarity)

Literature: PMID:20569931, PMID:30131336
